TRNA-queuosine biosynthesis in Escherichia coli (strain K12)

Class: tRNA modification

Member: S-adenosylmethionine:tRNA ribosyltransferase-isomerase, gene queA (b0405), UniProt P0A7F9, EC 2.4.99.17
  7-aminomethyl-7-carbaguanosine(34) in tRNA + S-adenosyl-L-methionine = epoxyqueuosine(34) in tRNA + adenine + L-methionine + 2 H(+) [RHEA:32155] PMID:7849103
  Regulation: Inhibited by S-adenosylhomocysteine, adenosylornithine and products.
  Location: Cytoplasm
  Function: Transfers and isomerizes the ribose moiety from AdoMet to the 7-aminomethyl group of 7-deazaguanine (preQ1-tRNA) to give epoxyqueuosine (oQ-tRNA).
Member: NADPH-dependent 7-cyano-7-deazaguanine reductase, gene queF (b2794), UniProt Q46920, EC 1.7.1.13
  7-aminomethyl-7-carbaguanine + 2 NADP(+) = 7-cyano-7-carbaguanine + 2 NADPH + 3 H(+) [RHEA:13409] PMID:23410922, PMID:23595998
  Location: Cytoplasm
  Function: Catalyzes the NADPH-dependent reduction of 7-cyano-7-deazaguanine (preQ0) to 7-aminomethyl-7-deazaguanine (preQ1), a late step in the queuosine pathway. Is highly specific for its natural substrate preQ0, since it cannot use various aliphatic, aromatic, benzylic and heterocyclic nitriles, such as acetonitrile, benzonitrile, benzylcyanide and 2-cyanopyrrole, although it can reduce the substrate analog 5-cyanopyrrolo[2,3-d]pyrimidin-4-one with lesser efficiency.
Member: Epoxyqueuosine reductase, gene queG (b4166), UniProt P39288, EC 1.17.99.6
  epoxyqueuosine(34) in tRNA + AH2 = queuosine(34) in tRNA + A + H2O [RHEA:32159]
  Cofactors: cob(II)alamin, [4Fe-4S] cluster
  Location: Cytoplasm
  Function: Catalyzes the conversion of epoxyqueuosine (oQ) to queuosine (Q), which is a hypermodified base found in the wobble positions of tRNA(Asp), tRNA(Asn), tRNA(His) and tRNA(Tyr).
  Evidence for the pathway: experimental (PMID:21502530)
Member: Queuine tRNA-ribosyltransferase, gene tgt (b0406), UniProt P0A847, EC 2.4.2.29
  7-aminomethyl-7-carbaguanine + guanosine(34) in tRNA = 7-aminomethyl-7-carbaguanosine(34) in tRNA + guanine [RHEA:24104] PMID:11714265, PMID:12909636
  Cofactors: Zn(2+)
  Function: Catalyzes the base-exchange of a guanine (G) residue with the queuine precursor 7-aminomethyl-7-deazaguanine (PreQ1) at position 34 (anticodon wobble position) in tRNAs with GU(N) anticodons (tRNA-Asp, -Asn, -His and -Tyr). Catalysis occurs through a double-displacement mechanism. The nucleophile active site attacks the C1' of nucleotide 34 to detach the guanine base from the RNA, forming a covalent enzyme-RNA intermediate. The proton acceptor active site deprotonates the incoming PreQ1, allowing a nucleophilic attack on the C1' of the ribose to form the product. After dissociation, two additional enzymatic reactions on the tRNA convert PreQ1 to queuine (Q), resulting in the hypermodified nucleoside queuosine (7-(((4,5-cis-dihydroxy-2-cyclopenten-1-yl)amino)methyl)-7-deazaguanosine).
  Evidence for the pathway: curator inference (PMID:1706703)
